Caption: The figure represents the pathway for the citrate tricarboxylic acid cycle for humans as seen at the KEGG resource. The components, proteins, and reagents, highlighted in green, are those involved in the pathway for humans. The components not highlighted are part of the generic TCA cycle pathway. If another species is selected then only those components that contribute to the pathway are highlighted. The figure is a screen capture from the URL, http://www.genome.jp/kegg-bin/show_pathway?org_name=mmu&mapno=00062.
Paper: MRMPath and MRMutation, Facilitating Discovery of Mass Transitions for Proteotypic Peptides in Biological Pathways Using a Bioinformatics Approach. Chiquito Crasto, et al. Adv Bioinformatics. 2013;2013:527295. PMC3570921, F1
Pathway figure: The figure represents the pathway for the citrate tricarboxylic acid cycle for humans as seen at the KEGG resource
